HrcA regulon
Bradyrhizobium japonicum USDA 110, RegPrecise 3

Biological process: Heat shock response
Effector: Heat shock
Regulator family: HrcA
Regulator locus tag: blr0675
Regulog: HrcA - Rhizobiales
Regulator type: Transcription factor
Regulation mode: repressor
Size: 7 genes in 4 operons
Method: comparative genomics reconstruction; positions are relative to the first gene's start codon

Regulated operons:
- groS-groL. Site: TTAGCACTCGGAAAGCCCGATTGCTAA at -119 (score 6.5). Genes: groS (bsr7532): Heat shock protein 60 family co-chaperone GroES; groL (blr7533): Heat shock protein 60 family chaperone GroEL.
- groS-groL. Site: TCAGCACTCGCTAGCTTCGACTGCTAT at -59 (score 5.5). Genes: groS (blr6978): Heat shock protein 60 family co-chaperone GroES; groL (blr6979): Heat shock protein 60 family chaperone GroEL.
- groS-groL. Site: CTAGCACTCGCGGGCACAGACTGCTAA at -70 (score 6.4). Genes: groS (blr5625): Heat shock protein 60 family co-chaperone GroES; groL (blr5626): Heat shock protein 60 family chaperone GroEL.
- groS. Site: TTGGCAGTCAGACGGCCGGAGTGACAA at -137 (score 5.4). Genes: groS (blr5226): Heat shock protein 60 family co-chaperone GroES.
